Pathway figure: Interplay between hydrogen sulfide and other signaling molecules in the regulation of guard cell signaling and abiotic/biotic stress response
Paper: Interplay between hydrogen sulfide and other signaling molecules in the regulation of guard cell signaling and abiotic/biotic stress response. Hai Liu, et al. Plant Commun. 2021 May 10;2(3):100179. PMC8132131, F4
Automatic matches of the figure's words to Homo sapiens gene names (unchecked): KIN, CPP, CAT

Caption: H2S interacts with other signaling molecules in the guard cell signaling network.Exogenous H2S can pass through the phospholipid membrane, and the synthesis of HSNO with NO may enhance membrane permeability. In the cytoplasm, DES1 uses cysteine as a substrate to produce H2S, which amplifies the signal by inducing DES1 persulfidation and initiates downstream signaling through persulfidation of SnRK2.6, RBOHD, and ABI4. H2S directly or indirectly enhances K+out and Cl−out transport and inhibits K+in transport on the plasma membrane, and the opposite regulation of ion currents may exist on the vacuolar membrane. In addition, H2S promotes the production of H2O2 indirectly by increasing ATP production and secretion, PLD synthesis, phospholipid acid signaling, Ca2+signaling, and NO synthesis. Notably, H2S, NO, and H2O2 can promote one another and function together in the regulation of stomatal closure. Arrow, induction; flat arrow, inhibition; solid arrow, existing pathway; dotted arrow, predicted pathway; orange arrow, persulfidation; red arrow and red ball with “P”, phosphorylation; “-SH” in dotted line, predicted persulfidation; CysXXX, existing persulfidation/S-nitrosylation (orange/blue). ABF, ABRE binding factor; ACA, autoinhibited Ca2+-ATPase; CAX, cation calcium exchanger; CBL, calcineurin B-like protein; CDPK, Ca2+-dependent protein kinase; CIPK, CBL-interacting protein kinase; CPP, cell wall protein precursor; eATP, extracellular ATP; EGase, endo-β-1,4-glucanase; GLOI/II, glyoxalase I/II; GORK, gated outwardly rectifying K+ channel; GSNOR, S-nitroso glutathione reductase; HSNO, nitrososulfane or (hydridosulfanido)oxidonitrogen; KAT1, potassium channel in Arabidopsis thaliana 1; MRP4/5, multidrug-resistance-associated proteins 4/5; NR, nitrate reductase; PC, phosphatidylcholine; PG, polygalacturonase; PIP2;1, plasma membrane intrinsic protein 2;1; PLD, phospholipase D; RBOHD, respiratory burst oxidase homolog D; SLAC1, slow-type anion channel-associated 1; OST1, open stomata 1; TCH4, xyloglucan endotransglycosylase; TPC1, two-pore-segment channel 1.
